Organism: Haemophilus influenzae (strain ATCC 51907 / DSM 11121 / KW20 / Rd)

Member: Malonyl-[acyl-carrier protein] O-methyltransferase, gene bioC (HI_1551), UniProt P45249, EC 2.1.1.197
  malonyl-[ACP] + S-adenosyl-L-methionine = malonyl-[ACP] methyl ester + S-adenosyl-L-homocysteine [RHEA:17105]
  Evidence for the pathway: by sequence model
Member: Putative 8-amino-7-oxononanoate synthase, gene bioF (HI_1553), UniProt P44422, EC 2.3.1.47
  6-carboxyhexanoyl-[ACP] + L-alanine + H(+) = (8S)-8-amino-7-oxononanoate + holo-[ACP] + CO2 [RHEA:42288]
  Cofactors: pyridoxal 5'-phosphate

Sub-pathway: 7,8-diaminononanoate from 8-amino-7-oxononanoate (SAM route)
Step 1 of 1: Adenosylmethionine-8-amino-7-oxononanoate aminotransferase, gene bioA (HI_1554), UniProt P44426, EC 2.6.1.62
  (8S)-8-amino-7-oxononanoate + S-adenosyl-L-methionine = S-adenosyl-4-methylsulfanyl-2-oxobutanoate + (7R,8S)-7,8-diammoniononanoate [RHEA:16861]
  Cofactors: pyridoxal 5'-phosphate
  Location: Cytoplasm
  Function: Catalyzes the transfer of the alpha-amino group from S-adenosyl-L-methionine (SAM) to 7-keto-8-aminopelargonic acid (KAPA) to form 7,8-diaminopelargonic acid (DAPA). It is the only aminotransferase known to utilize SAM as an amino donor.
  Evidence for the pathway: by sequence model

Sub-pathway: biotin from 7,8-diaminononanoate
Step 1 of 2: ATP-dependent dethiobiotin synthetase BioD 1, gene bioD1 (HI_1445), UniProt P45209, EC 6.3.3.3
  (7R,8S)-7,8-diammoniononanoate + CO2 + ATP = (4R,5S)-dethiobiotin + ADP + phosphate + 3 H(+) [RHEA:15805]
  Cofactors: Mg(2+)
  Location: Cytoplasm
  Function: Catalyzes a mechanistically unusual reaction, the ATP-dependent insertion of CO2 between the N7 and N8 nitrogen atoms of 7,8-diaminopelargonic acid (DAPA, also called 7,8-diammoniononanoate) to form a ureido ring.
  Evidence for the pathway: by sequence model
Step 1 of 2: ATP-dependent dethiobiotin synthetase BioD 2, gene bioD2 (HI_1550), UniProt P45248, EC 6.3.3.3
  (7R,8S)-7,8-diammoniononanoate + CO2 + ATP = (4R,5S)-dethiobiotin + ADP + phosphate + 3 H(+) [RHEA:15805]
  Cofactors: Mg(2+)
  Location: Cytoplasm
  Evidence for the pathway: by sequence model
Step 2 of 2: Biotin synthase, gene bioB (HI_1022), UniProt P44987, EC 2.8.1.6
  (4R,5S)-dethiobiotin + (sulfur carrier)-SH + 2 reduced [2Fe-2S]-[ferredoxin] + 2 S-adenosyl-L-methionine = (sulfur carrier)-H + biotin + 2 5'-deoxyadenosine + 2 L-methionine + 2 oxidized [2Fe-2S]-[ferredoxin] [RHEA:22060]
  Cofactors: [4Fe-4S] cluster, [2Fe-2S] cluster
  Evidence for the pathway: by sequence model

Pathway: biotin biosynthesis (cofactor biosynthesis) in Haemophilus influenzae (strain ATCC 51907 / DSM 11121 / KW20 / Rd).
